Reaction: succinyl-CoA + benzoyl-CoA = (S)-2-benzoylsuccinyl-CoA + CoA
Mass and charge balanced.
Compounds:
- succinyl-CoA (MNXM1104774; chebi:57292), C25H35N7O19P3S, charge -5, SMILES CC(C)(COP(=O)([O-])OP(=O)([O-])OC[C@H]1O[C@@H](N2C=NC3=C2N=CN=C3N)[C@H](O)[C@@H]1OP(=O)([O-])[O-])[C@@H](O)C(=O)NCCC(=O)NCCSC(=O)CCC(=O)[O-]
- benzoyl-CoA (MNXM1363941; chebi:57369), C28H36N7O17P3S, charge -4, SMILES CC(C)(COP(=O)([O-])OP(=O)([O-])OC[C@H]1O[C@@H](N2C=NC3=C2N=CN=C3N)[C@H](O)[C@@H]1OP(=O)([O-])[O-])[C@@H](O)C(=O)NCCC(=O)NCCSC(=O)C1=CC=CC=C1
- (S)-2-benzoylsuccinyl-CoA (MNXM1370285; chebi:189060), C32H39N7O20P3S, charge -5, SMILES CC(C)(COP(=O)([O-])OP(=O)([O-])OC[C@H]1O[C@@H](N2C=NC3=C2N=CN=C3N)[C@H](O)[C@@H]1OP(=O)([O-])[O-])[C@@H](O)C(=O)NCCC(=O)NCCSC(=O)[C@@H](CC(=O)[O-])C(=O)C1=CC=CC=C1
- CoA (MNXM727276; chebi:57287), C21H32N7O16P3S, charge -4, SMILES CC(C)(COP(=O)([O-])OP(=O)([O-])OC[C@H]1O[C@@H](N2C=NC3=C2N=CN=C3N)[C@H](O)[C@@H]1OP(=O)([O-])[O-])[C@@H](O)C(=O)NCCC(=O)NCCS

The same reaction in each source database:
- MetaCyc: (S)-2-benzoylsuccinyl-CoA + coenzyme A => benzoyl-CoA + succinyl-CoA
- Rhea: (S)-2-benzoylsuccinyl-CoA + CoA = benzoyl-CoA + succinyl-CoA
- ModelSEED: CoA + Benzoylsuccinyl-CoA = Succinyl-CoA + Benzoyl-CoA

Names: R05587; benzoylsuccinyl-CoA thiolase
EC numbers: 2.3.1.-; 2.3.1.310 (benzoylsuccinyl-CoA thiolase); 2.3.1.M17
Source identifiers: MetaCyc RXN-904, Rhea 74147, ModelSEED rxn03867
MetaNetX MNXR195864
